Polyprenyl transferase pyr6 (gene PYR6, UniProt Q4WLD0, HMDBP14144); also called Pyripyropene synthesis protein 6

Organism: Aspergillus fumigatus Af293
EC: 2.5.1.-
Specific function: Polyprenyl transferase; part of the gene cluster that mediates the biosynthesis of pyripyropene A, a specific human acyl-coenzyme A:cholesterol acyltransferase 2 inhibitor (PubMed:20861902). The first step of the pathway is the synthesis of nicotinyl-CoA from nicotinic acid by the nicotinic acid-CoA ligase pyr1 (PubMed:20861902). Nicotinyl-CoA is then a substrate of polyketide synthase pyr2 to produce 4-hydroxy-6-(3-pyridinyl)-2H-pyran-2-one (HPPO) which is further prenylated by the polyprenyl transferase pyr6 to yield farnesyl-HPPO (PubMed:20861902). The next steps consist of an epoxidation of farnesyl-HPPO to epoxyfarnesyl-HPPO by FAD-dependent monooxygenase pyr5 and a cyclization of the terpenoid portion by the terpene cyclase pyr4 to yield deacetyl-pyripyropene E (PubMed:20861902). The 2 cytochrome P450 monooxygenases pyr3 and pyr9, and the 2 acetyltransferases pyr7 and pyr8 are involved in the conversion of deacetyl-pyripyropene E into pyripyropene A through several cycles of oxidation and acetylation steps (PubMed:20861902). Pyr7 acetylates deacetyl-pyripyropene E to pyripyropene E which is oxidized to 11-deacetyl-pyripyropene O by pyr3, which is in turn acetylated into pyripyropene O by pyr8 (PubMed:21224862, PubMed:26019565). Pyripyropene O is then oxidized to deacetyl-pyripyropene A by pyr9 (PubMed:21224862). Deacetyl-pyripyropene A is finally acetylated to pyripyropene A by pyr8 (PubMed:26019565).
Domains: UbiA (PF01040)

Pathways:
terpenoid biosynthesis

Associated metabolites:
Pyripyropene A

Gene Ontology:
Biological process: ubiquinone biosynthetic process; terpenoid biosynthetic process
Cellular component: integral to mitochondrial inner membrane
Molecular function: transferase activity, transferring alkyl or aryl (other than methyl) groups; 4-hydroxybenzoate octaprenyltransferase activity

References:
PMID 16372009, PMID 8534106, PMID 18997389, PMID 19571395, PMID 21224862, PMID 26019565, PMID 20861902